UNC1999
Homo sapiens, Comparative Toxicogenomics Database, MeSH C000619732

Interactions in context:
- UNC1999 inhibits the reaction [Cadmium results in decreased expression of FOXA2 mRNA] (PMID 36321828)
- UNC1999 inhibits the reaction [Cadmium results in decreased expression of HOPX mRNA] (PMID 36321828)

Effects on cell and tissue processes:
- UNC1999 inhibits the reaction [Cadmium results in increased negative regulation of cardiac muscle cell differentiation], in Heart (PMID 36321828)
